Target family: Synuclein proteins
Class: protein

Members:
- synuclein alpha: SNCA (synuclein alpha)
- synuclein beta: SNCB (synuclein beta)
- synuclein gamma: SNCG (synuclein gamma)